Target: HAS1
Organism: Homo sapiens
Identifier: Q92839
Protein name: Hyaluronan synthase 1

Regulation collected from pathway and interaction resources:
Signalling regulators without a cited paper, each activates HAS1: FGF2, TGFB1 [Wang]
SMAD2 (SMAD family member 2) induces transcription of HAS1 [ExTRI, NTNU.Curated; PMID 23123404]
SMAD3 (SMAD family member 3) induces transcription of HAS1 [ExTRI, NTNU.Curated; PMID 23123404]
SP3 (Transcription factor Sp3) induces transcription of HAS1 [ExTRI, NTNU.Curated; PMID 23123404]

Intercellular roles and location: ecm, extracellular, intracellular, transmembrane